Pyridoxic Acid
Mus musculus, Comparative Toxicogenomics Database, MeSH D011735

Effects on cell and tissue processes:
- [2-chloroethyl ethyl sulfide affects metabolic process] which results in increased abundance of Pyridoxic Acid, in Plasma (PMID 34534560)
- [Dextran Sulfate affects pyridine metabolic process] which results in decreased abundance of Pyridoxic Acid, in Testis (PMID 35093514)
